Melengestrol Acetate
Oncorhynchus mykiss, Comparative Toxicogenomics Database, MeSH D008552

Melengestrol Acetate results in increased activity of protein:
- ESR1 (PMID 11331656)
